# tRNA 2-thiouridine synthesizing protein A
KEGG ortholog K04085
Symbol: tusA, sirA
EC: 2.8.1.-

Pathways:
  Sulfur relay system (map04122)

Functional classification:
  KEGG Orthology (KO) > Brite Hierarchies > Protein families: genetic information processing > Transfer RNA biogenesis
  Transfer RNA biogenesis > Prokaryotic type > tRNA modification factors > Thiolation factors

Genes in model organisms:
  Escherichia coli K-12 MG1655: tusA
  Bacillus subtilis subsp. subtilis 168: yrkI
  Pseudomonas aeruginosa PAO1: PA1006, PA1564

Cross-references:
  COG: COG0425

References:
  Ikeuchi Y et al. Mechanistic insights into sulfur relay by multiple sulfur mediators involved in thiouridine biosynthesis at tRNA wobble positions. Mol Cell 21:97-108 (2006) doi:10.1016/j.molcel.2005.11.001
